Causal activity model. Organism: Homo sapiens.

1. UFM1 ligase activity, enabled by UFL1 [direct assay: PMID 32807901]
   input: TP53 [PMID 32807901]
   part of: protein ufmylation (part of protein stabilization (part of DNA damage response)) [PMID 32807901]
   removes input for (-) step 2 (MDM2 ubiquitin protein ligase activity) [direct assay: PMID 32807901]

2. ubiquitin protein ligase activity, enabled by MDM2 [direct assay: PMID 29681526]
   input: TP53 [PMID 29681526]
   part of: proteasome-mediated ubiquitin-dependent protein catabolic process (part of negative regulation of signal transduction by p53 class mediator) [PMID 29681526]
   directly negatively regulates (-) step 3 (TP53 DNA-binding transcription factor activity) [direct assay: PMID 29681526]

3. DNA-binding transcription factor activity, enabled by TP53 [mutant phenotype: PMID 16479015]
   occurs in: chromatin [PMID 24289924]
   part of: DNA damage response, signal transduction by p53 class mediator [PMID 29681526]

Gene products: MDM2, TP53, UFL1

Model: Ufmylation of TP53/p53 counteracts ubiquitination and degradation of TP53/p53 by MDM2 (Human).